MNXR171054: (2E,6E)-farnesyl-diphosphate diphosphate-lyase (cyclizing, 7-epi-ent-eudesmane-5,11-diol-forming)

Reaction: diphosphate + 7-epi-ent-eudesmane-5,11-diol = (2E,6E)-farnesyl diphosphate + 2 H2O
Mass and charge balanced.
Compounds:
- diphosphate (MNXM11; chebi:33019), HO7P2, charge -3, SMILES [H]OP(=O)([O-])OP(=O)([O-])[O-]
- 7-epi-ent-eudesmane-5,11-diol (MNXM746757; chebi:142536), C15H28O2, charge 0, SMILES C[C@H]1CCC[C@@]2(C)CC[C@@H](C(C)(C)O)C[C@]12O
- (2E,6E)-farnesyl diphosphate (MNXM1363833; chebi:175763), C15H25O7P2, charge -3, SMILES CC(C)=CCC/C(C)=C/CC/C(C)=C/COP(=O)([O-])OP(=O)([O-])[O-]
- H2O (WATER; mnx:WATER), H2O, charge 0, SMILES [H]O[H]
EC numbers: 4.2.3.197 (eudesmane-5,11-diol synthase)

The same reaction in each source database:
- KEGG R12259 ((2E,6E)-farnesyl-diphosphate diphosphate-lyase (cyclizing, 7-epi-ent-eudesmane-5,11-diol-forming)): trans,trans-Farnesyl diphosphate + 2 H2O <=> 7-epi-ent-Eudesmane-5,11-diol + Diphosphate
- MetaCyc RXN-20043: (2E,6E)-farnesyl diphosphate + 2 H2O => 7-epi-ent-eudesmane-5,11-diol + diphosphate
- Rhea 58164: (2E,6E)-farnesyl diphosphate + 2 H2O = 7-epi-ent-eudesmane-5,11-diol + diphosphate
